Large subunit GTPase 1 homolog (gene LSG1, UniProt Q9H089, HMDBP08477, locus 3q29); also called hLsg1

Organism: Homo sapiens
EC: 3.6.5.-
Location: Nucleus; Cytoplasm; Endoplasmic reticulum; Cajal body
General function: Involved in GTP binding
Specific function: GTPase required for the XPO1/CRM1-mediated nuclear export of the 60S ribosomal subunit. Probably acts by mediating the release of NMD3 from the 60S ribosomal subunit after export into the cytoplasm (Probable)
Domains: MMR_HSR1 (PF01926)

Associated metabolites:
Guanosine triphosphate

Gene Ontology:
Component: intracellular; cell part
Function: gtp binding; guanyl ribonucleotide binding; guanyl nucleotide binding; nucleotide binding; purine nucleotide binding; binding

References:
PMID 14702039, PMID 15489334, PMID 18669648, PMID 19690332, PMID 11230166, PMID 16641997, PMID 16209721